SRGAP1 (Homo sapiens): relations recorded in Comparative Toxicogenomics Database
This database curates links between chemicals and genes. Its gene-to-gene pairs are inferred by rule, often only because both genes are linked to the same chemical, so the cited papers may not show a direct effect.

SRGAP1 has its expression controlled by NOG [PMID 27188386].
SRGAP1 has its state changed by AQP7 [PMID 11972053, 32406909]; AQP9 [PMID 11972053, 19341753, 32406909]; AS3MT [PMID 28537708, 32406909]; CTSL [PMID 23968587, 32406909]; GSTO1 [PMID 16930657, 32406909]; PNP [PMID 12928150, 19248796, 32406909]; SLCO1B1 [PMID 16479312, 32406909].
SRGAP1 is affected by (-)-epigallocatechin 3-gallate [PMID 22079256]; 2,2',4,4'-Tetrabromodiphenyl ether [PMID 19095052]; 2-palmitoylglycerol [PMID 37199045]; Arsenic [PMID 25304211, 32525701]; CGP 52608 [PMID 28238834]; Delta(9)-tetrahydrocannabinol [PMID 29691375]; FR900359 [PMID 37730182]; all-trans-retinoic acid [PMID 33167477]; aristolochic acid A [PMID 33212167]; arsenite(3-) [PMID 32406909]; benzo[a]pyrene [PMID 20106945, 21632981, 30157460, 32234424, 32417428]; benzo[a]pyrene diol epoxide I [PMID 20018196, 20382639]; cadmium dichloride [PMID 26472689]; caffeine [PMID 35688186]; calcitriol [PMID 16002434]; cisplatin [PMID 19561079, 21603599, 27392435]; cobalt dichloride [PMID 19320972]; copper(II) sulfate [PMID 19549813]; coumarin [PMID 35688186]; cyclosporin A [PMID 25562108]; dicrotophos [PMID 28302478]; dorsomorphin [PMID 27188386]; doxorubicin [PMID 29803840]; ivermectin [PMID 32959892]; methylmercury chloride [PMID 23179753].
SRGAP1 is affected by nickel sulfate [PMID 22714537]; paracetamol [PMID 29067470]; potassium chromate [PMID 22079256]; prothioconazole [PMID 35048155]; sodium arsenite [PMID 29319823]; sunitinib [PMID 31533062]; trichostatin A [PMID 24935251, 26272509, 27188386]; tris(2-butoxyethyl) phosphate [PMID 29024780]; valproic acid [PMID 23179753, 24383497, 25979313, 26272509, 27188386].
SRGAP1 is in a complex with G3BP1; RORA.